CCNB1IP1 (cyclin B1 interacting protein 1, E3 ubiquitin protein ligase)
Signalling relations curated in SPIKE. Organism: Homo sapiens.

- Interacts with: UBE2L3 (Y2H) [PMID 12612082]; CCNB1IP1 (Y2H) [PMID 16189514]; CCNB1IP1 (Y2H) [PMID 16189514]; CCNB1 (Y2H) [PMID 12612082]